# IL10RB+IL20RA
Organism: Homo sapiens
Identifier: complex of Q08334_Q9UHF4

Regulation collected from pathway and interaction resources:
- IL26 (Interleukin-26) acts on IL10RB+IL20RA [CellChatDB, CellPhoneDB, ICELLNET; PMID 14764663]

Intercellular roles and location: adhesion, cell adhesion, cell surface, extracellular, intracellular, plasma membrane, plasma membrane transmembrane, receptor, transmembrane